Pathway figure: Control of microRNA Biogenesis by TGFB Signaling Pathway ----a novel role of Smads in the nucleus
Paper: Control of microRNA Biogenesis by TGFβ Signaling Pathway ----a novel role of Smads in the nucleus. Akiko Hata, et al. Cytokine Growth Factor Rev. ;20(5-6):517-521. PMC2787811, F2
Candidate Homo sapiens genes, from OCR of the figure and alias matching: TGFB2, TGFB3, DROSHA, TGFB1, DICER1

Caption: TGFβ and BMP signaling stimulates the production of pre-miR-21 by promoting the Drosha-mediated processing by controlling nuclear localization of R-Smad proteins. Thus, Smads regulate gene expression in two distinct manners; (i) transcriptional regulation by DNA binding and (ii) regulation of miRNA maturation by associating with the Drosha/DGCR8 complex.
